NUBP1 (Homo sapiens): relations recorded in Comparative Toxicogenomics Database
This database curates links between chemicals and genes. Its gene-to-gene pairs are inferred by rule, often only because both genes are linked to the same chemical, so the cited papers may not show a direct effect.

NUBP1 has its expression controlled by FGF2 [PMID 37664457].
NUBP1 has its state changed by ABCC1 [PMID 12018890, 23052202, 26598702]; AQP9 [PMID 15336539, 16968895, 19100828, 23563754, 25953102, 26598702]; CSF3 [PMID 22940758, 26598702]; SLC2A1 [PMID 17064664, 26598702].
NUBP1 is affected by (-)-epigallocatechin 3-gallate [PMID 22079256]; Arsenic Trioxide [PMID 26598702]; CGP 52608 [PMID 28238834]; Copper [PMID 24690739]; FR900359 [PMID 37730182]; N(alpha)-methyl-L-tryptophan [PMID 31054353]; Resveratrol [PMID 23557933]; cadmium atom [PMID 35301059]; caffeine [PMID 35688186]; chromium(6+) [PMID 30690063]; disulfiram [PMID 24690739]; ivermectin [PMID 32959892]; lead(0) [PMID 28903495]; nickel atom [PMID 24768652]; ozone [PMID 35430440]; potassium chromate [PMID 22079256, 22714537]; trichostatin A [PMID 28542535]; urethane [PMID 28818685].
NUBP1 is in a complex with RORA.